Reaction: 3-oxo-(12Z,15Z,18Z,21Z)-tetracosatetraenoyl-CoA + CO2 + CoA = malonyl-CoA + H(+) + All-cis-10,13,16,19-docosatetraenoyl-CoA
Mass and charge balanced.

The same reaction in each source database:
- BiGG: CO2 CO2 + Coenzyme A + 3-oxo-tetracosa-12,15,18,21-all-cis-tetraenoyl-CoA = H+ + Malonyl CoA C24H33N7O19P3S + All-cis-10,13,16,19-docosatetraenoyl-CoA

Names: RE3174

Source identifiers: BiGG RE3174C
MetaNetX MNXR103825
